Regulator: N-[3-[[5-iodo-4-[3-[[oxo(thiophen-2-yl)methyl]amino]propylamino]-2-pyrimidinyl]amino]phenyl]-1-pyrrolidinecarboxamide
Type: chemical
Organism: Homo sapiens
Identifier: CHEBI:91439

Targets:
1. N-[3-[[5-iodo-4-[3-[[oxo(thiophen-2-yl)methyl]amino]propylamino]-2-pyrimidinyl]amino]phenyl]-1-pyrrolidinecarboxamide (chemical) down-regulates IKBKE by chemical inhibition. Other
2. N-[3-[[5-iodo-4-[3-[[oxo(thiophen-2-yl)methyl]amino]propylamino]-2-pyrimidinyl]amino]phenyl]-1-pyrrolidinecarboxamide (chemical) down-regulates TBK1 by chemical inhibition. Other